steroid N-acetylglucosaminyltransferase
Rhea reaction RHEA:14153

Enzyme classification: EC 2.4.1.39, steroid N-acetylglucosaminyltransferase
Equation: 17alpha-estradiol 3-O-(beta-D-glucuronate) + UDP-N-acetyl-alpha-D-glucosamine = 17alpha-(N-acetyl-alpha-D-glucosaminyl)estradiol 3-glucosiduronate + UDP + H(+)
Participants:
- 17alpha-estradiol 3-O-(beta-D-glucuronate) [17α-estradiol 3-glucosiduronate]: CHEBI:57529; formula C24H31O8, charge -1; SMILES C[C@]12CC[C@@H]3c4ccc(O[C@@H]5O[C@H](C(=O)[O-])[C@@H](O)[C@H](O)[C@H]5O)cc4CC[C@H]3[C@@H]1CC[C@H]2O
- UDP-N-acetyl-alpha-D-glucosamine [UDP-N-acetyl-α-D-glucosamine(2−)]: CHEBI:57705; formula C17H25N3O17P2, charge -2; SMILES CC(=O)N[C@H]1[C@@H](OP(=O)([O-])OP(=O)([O-])OC[C@H]2O[C@@H](n3ccc(=O)[nH]c3=O)[C@H](O)[C@@H]2O)O[C@H](CO)[C@@H](O)[C@@H]1O
- 17alpha-(N-acetyl-alpha-D-glucosaminyl)estradiol 3-glucosiduronate [17α-(N-acetyl-α-D-glucosaminyl)estradiol 3-glucosiduronate]: CHEBI:73194; formula C32H44NO13, charge -1; SMILES CC(=O)N[C@H]1[C@@H](O[C@@H]2CC[C@H]3[C@@H]4CCc5cc(O[C@@H]6O[C@H](C(=O)[O-])[C@@H](O)[C@H](O)[C@H]6O)ccc5[C@H]4CC[C@]23C)O[C@H](CO)[C@@H](O)[C@@H]1O
- UDP [UDP(3−)]: CHEBI:58223; formula C9H11N2O12P2, charge -3; SMILES O=c1ccn([C@@H]2O[C@H](COP(=O)([O-])OP(=O)([O-])[O-])[C@@H](O)[C@H]2O)c(=O)[nH]1
- H(+) [hydron]: CHEBI:15378; formula H, charge 1; SMILES [H+]
Reaction SMILES (left to right): [H][C@@]12CCC3=C(C=CC(O[C@@H]4O[C@H](C(=O)[O-])[C@@H](O)[C@H](O)[C@H]4O)=C3)[C@@]1([H])CC[C@]1(C)[C@H](O)CC[C@@]21[H].CC(=O)N[C@H]1[C@@H](OP(=O)([O-])OP(=O)([O-])OC[C@H]2O[C@@H](N3C=CC(=O)NC3=O)[C@H](O)[C@@H]2O)O[C@H](CO)[C@@H](O)[C@@H]1O>>[H][C@@]12CCC3=C(C=CC(O[C@@H]4O[C@H](C(=O)[O-])[C@@H](O)[C@H](O)[C@H]4O)=C3)[C@@]1([H])CC[C@]1(C)[C@H](O[C@H]3O[C@H](CO)[C@@H](O)[C@H](O)[C@H]3NC(C)=O)CC[C@@]21[H].O=C1C=CN([C@@H]2O[C@H](COP(=O)([O-])OP(=O)([O-])[O-])[C@@H](O)[C@H]2O)C(=O)N1.[H+]
Status: approved, chemically balanced.
Gene Ontology function: GO:0047261 steroid N-acetylglucosaminyltransferase activity
Cross-references: MetaCyc 2.4.1.39-RXN; KEGG R04451

Literature: PMID:5660254
